MNXR172900: trans-aconitate 3-methyltransferase

Reaction: S-adenosyl-L-homocysteine + Unknown = (S)-S-adenosyl-L-methionine + (2R,3S)-3-isopropylmalate
Not balanced or not checked.
Compounds:
- S-adenosyl-L-homocysteine (MNXM1102167; chebi:57856), C14H20N6O5S, charge 0, SMILES NC1=NC=NC2=C1N=CN2[C@@H]1O[C@H](CSCC[C@H]([NH3+])C(=O)[O-])[C@@H](O)[C@H]1O
- Unknown (MNXM1104963; sabiorkM:7)
- (S)-S-adenosyl-L-methionine (MNXM1363766; chebi:142094), C15H23N6O5S, charge 1, SMILES C[S@@+](CC[C@H]([NH3+])C(=O)[O-])C[C@H]1O[C@@H](N2C=NC3=C2N=CN=C3N)[C@H](O)[C@@H]1O
- (2R,3S)-3-isopropylmalate (MNXM741109; chebi:35121), C7H10O5, charge -2, SMILES CC(C)[C@H](C(=O)[O-])[C@@H](O)C(=O)[O-]
EC numbers: 2.1.1.145 (trans-aconitate 3-methyltransferase)

The same reaction in each source database:
- SABIO-RK 15127: S-Adenosyl-L-methionine + (2R,3S)-3-Isopropylmalate = Unknown + S-Adenosyl-L-homocysteine
